Curated chemical-gene interactions, Comparative Toxicogenomics Database
Organism: Mus musculus

Effects on cell and tissue processes:
- the compound promotes the reaction [[INS1 protein co-treated with Dexamethasone co-treated with 1-Methyl-3-isobutylxanthine] results in increased fat cell differentiation], in 3T3-L1 Cells (PMID 26972250)
- Rosiglitazone promotes the reaction [the compound promotes the reaction [[INS1 protein co-treated with Dexamethasone co-treated with 1-Methyl-3-isobutylxanthine] results in increased fat cell differentiation]], in 3T3-L1 Cells (PMID 26972250)

Compound: phenylacetic acid (MeSH C025136)
